Organism: Pseudoalteromonas translucida (strain TAC 125)

Sub-pathway: ADP-L-glycero-beta-D-manno-heptose from D-glycero-beta-D-manno-heptose 7-phosphate
Step 1 of 4: Bifunctional protein HldE, gene hldE (PSHAa2323), UniProt Q3IHX7, EC 2.7.1.167, 2.7.7.70
  D-glycero-beta-D-manno-heptose 7-phosphate + ATP = D-glycero-beta-D-manno-heptose 1,7-bisphosphate + ADP + H(+) [RHEA:27473]
  D-glycero-beta-D-manno-heptose 1-phosphate + ATP + H(+) = ADP-D-glycero-beta-D-manno-heptose + diphosphate [RHEA:27465]
  Function: Catalyzes the phosphorylation of D-glycero-D-manno-heptose 7-phosphate at the C-1 position to selectively form D-glycero-beta-D-manno-heptose-1,7-bisphosphate.
  Function: Catalyzes the ADP transfer from ATP to D-glycero-beta-D-manno-heptose 1-phosphate, yielding ADP-D-glycero-beta-D-manno-heptose.
  Evidence for the pathway: by sequence model
Step 3 of 4: Bifunctional protein HldE, gene hldE (PSHAa2323), UniProt Q3IHX7, EC 2.7.1.167, 2.7.7.70
  D-glycero-beta-D-manno-heptose 7-phosphate + ATP = D-glycero-beta-D-manno-heptose 1,7-bisphosphate + ADP + H(+) [RHEA:27473]
  D-glycero-beta-D-manno-heptose 1-phosphate + ATP + H(+) = ADP-D-glycero-beta-D-manno-heptose + diphosphate [RHEA:27465]
  Evidence for the pathway: by sequence model

Pathway: ADP-L-glycero-beta-D-manno-heptose biosynthesis (nucleotide-sugar biosynthesis) in Pseudoalteromonas translucida (strain TAC 125).
